Akt1s1 (MGI:MGI:1914855)
GO-CAM causal activity model. Organism: Mus musculus.

Annotated activities:
- Akt1s1 acts causally upstream of or within Notch signaling pathway [sequence alignment: PMID 12163404]